Ortholog: glycosaminoglycan xylosylkinase
KEGG ortholog K20825
Symbol: FAM20B
EC: 2.7.1.-

## Functional classification
  KEGG Orthology (KO) > Brite Hierarchies > Protein families: genetic information processing > Membrane trafficking
  Membrane trafficking > Endoplasmic reticulum (ER) - Golgi transport > Others > Others

## Genes in model organisms
  Homo sapiens (human): FAM20B
  Mus musculus (house mouse): Fam20b
  Drosophila melanogaster (fruit fly): CG3631
  Rattus norvegicus (rat): Fam20b
  Danio rerio (zebrafish): fam20b

## References
  Koike T et al. FAM20B is a kinase that phosphorylates xylose in the glycosaminoglycan-protein linkage region. Biochem J 421:157-62 (2009) PMID:19473117
